Class: protein

Ligands:
AN3661 (pIC50 7.7; plasmodium falciparum k1; [3H]-hypoxanthine incorporation; PMID 28262680)
AN3661 (pIC50 7.2; plasmodium falciparum hb3; [3H]-hypoxanthine incorporation; PMID 28262680)
AN3661 (pIC50 7.3; plasmodium falciparum 3d7; [3H]-hypoxanthine incorporation; PMID 28262680)
AN3661 (pIC50 7.4; plasmodium falciparum dd2; [3H]-hypoxanthine incorporation; PMID 28262680)
AN3661 (pIC50 7.5; plasmodium falciparum fcr3; [3H]-hypoxanthine incorporation; PMID 28262680)

Target: Plasmodium falciparum cleavage and polyadenylation specificity factor subunit 3
Family: Other antimalarial targets